Possible Homo sapiens genes, matched automatically to the figure's text: IGF1, SRC, NLRP3, CTNNB1, TFEB, FGF21

Caption: Mechanism network of cartilage metabolism regulatory myokines in OA progression. This figure illustrates the signaling networks and effects of five key cartilage metabolism-regulating myokines (Irisin, IGF-1, Decorin, FGF-21, and IL-7) in osteoarthritis (OA). Arrows (→) indicate activation or promotion, while perpendicular lines (⊥) indicate inhibition or blockade. Solid lines represent direct upstream effects, and dashed lines represent indirect downstream effects. Irisin reduces chondrocyte programmed death and inflammation, promotes extracellular matrix (ECM) synthesis and deposition, and maintains cartilage integrity by inhibiting NLRP3/caspase-1, PI3K/Akt/NF-κB, Wnt/β-catenin, MAPK, and JNK signaling pathways, while enhancing mitochondrial biogenesis. IGF-1 attenuates inflammation and matrix degradation by inhibiting AMPK and Src/PI3K/AKT signaling and activating the ERK pathway, thereby regulating cartilage repair. Decorin stabilizes the cartilage matrix network and delays cartilage degeneration by enhancing aggrecan retention in the ECM. FGF-21 exhibits concentration-dependent effects: at low/moderate concentrations, it promotes TFEB nuclear translocation, enhancing chondrocyte autophagy and inhibiting apoptosis and ECM degradation; at high concentrations, it may suppress chondrocyte proliferation and differentiation. IL-7 upregulates MMP-13 expression by activating the JAK/STAT signaling pathway and PYK2 phosphorylation, promoting cartilage matrix degradation and accelerating OA pathology
Paper: Exercise-myokine relationships in osteoarthritis. Yiwen Zhang, et al. J Transl Med. 2026;24(NA). PMC13182111, F2
Pathway figure: Mechanism network of cartilage metabolism regulatory myokines in OA progression
